Reaction: alpha-D-glucosyl-(1->3)-beta-D-mannose (MNXM1105839) + (alpha-D-mannosyl)5-beta-D-mannosyl-diacetylchitobiosyl-L-asparagine (protein) (MNXM6536) = Glucosyl-(alpha-D-mannosyl)6-beta-D-mannosyl-diacetylchitobiosyl-L-asparagine (protein) (MNXM7383) + H2O (WATER)
Not balanced or not checked.

The same reaction in each source database:
- BiGG: Glucose-1,3-mannose oligosaccharide + (alpha-D-mannosyl)5-beta-D-mannosyl-diacetylchitobiosyl-L-asparagine (protein) = H2O H2O + Glucosyl-(alpha-D-mannosyl)6-beta-D-mannosyl-diacetylchitobiosyl-L-asparagine (protein)

Names: Endomannosidase (m5masnB1-producing), Golgi apparatus

Source identifiers: BiGG ENMAN6g
MetaNetX MNXR97931
